eupatolitin 3-O-glucoside biosynthesis

Organisms with evidence: Glebionis segetum, Rudbeckia hirta, Tagetes erecta, Tagetes patula
Source: PlantCyc 17.0

Steps:
1. quercetin + a reduced [NADPH-hemoprotein reductase] + dioxygen => quercetagetin + an oxidized [NADPH-hemoprotein reductase] + H2O (EC 1.14.14; RXN-13898)
   enzyme: quercetin 6-hydroxylase [Tagetes patula], gene not recorded (protein flavonol 6-hydroxylase); activated by EDTA; inhibited by p-hydroxymercuribenzoate, tetcyclacis, carbon monoxide, ketoconazole. Note: The activity of a Cytochrome P450-dependent monooxygenase, i.e. flavonol 6-hydroxylase could be demonstrated in the microsomal fraction of petals from Tagetes patula. The flavonol 6-hydroxylase catalyzed the 6-hydroxylation (A-ring) of the flavonol quercetin yielding quercetagetin. This appears to be the first committed step in the pathway as no other partially methylated and/or glucosylated precursors of the pathway were accepted as substrates. The enzyme could unambiguously be characterized as a Cytochrome P450-dependent monooxygenase by inhibiting the reaction using CytP40-reductase antibodies and the typical Cytochrome P450 inhibitor carbon monoxide whereas the latter inhibition could be partially reversed by blue light. The reaction also strictly required NADPH and oxygen where the former could not be replaced by NADH.
   enzyme: quercetin 6-hydroxylase [Rudbeckia hirta], gene not recorded (protein flavonol 6-hydroxylase); inhibited by tetcyclacis, ketoconazole, carbon monoxide; evidence: PMID 19477473. Note: A Cytochrome P450-dependent monooxygenase activity specifically catalyzing the 6-hydroxylation of quercetin and forming quercetagetin in the process was identified in the microsomal fraction obtained from petals of Rudbeckia hirta (black-eyed Susan). The Cytochrome P450 (CypP450) nature of the enzyme was proven through inhibition of the reaction by antibodies raised against Cytochrome P450 reductase and carbon monoxide. The latter is known as a very effective inhibitor of the reaction. The typical photo-reversion of this inhibition by blue light was also observed underlining the CypP450 characteristics of the enzyme. The catalyzed reaction was strictly dependent on oxygen and NADPH where the latter could not be efficiently replaced by NADH. The flavonol 6-hydroxylase was comparably active throughout the various anthesis stages showing a two to threefold higher activity in the basal than in the apical parts of the petals.
   enzyme: quercetin 6-hydroxylase [Tagetes erecta], gene not recorded (protein flavonol 6-hydroxylase); inhibited by carbon monoxide. Note: The activity of a Cytochrome P450-dependent monooxygenase, i.e. flavonol 6-hydroxylase could be demonstrated in the microsomal fraction of petals from Tagetes erecta. The flavonol 6-hydroxylase catalyzed the 6-hydroxylation (A-ring) of the flavonol quercetin yielding quercetagetin. This appears to be the first committed step in the pathway as no other partially methylated and/or glucosylated precursors of the pathway were accepted as substrates. The enzyme could unambiguously be characterized as a Cytochrome P450-dependent monooxygenase by inhibiting the reaction using CytP40-reductase antibodies and the typical Cytochrome P450 inhibitor carbon monoxide whereas the latter inhibition could be partially reversed by blue light. The reaction also strictly required NADPH and oxygen where the former could not be replaced by NADH.
2. S-adenosyl-L-methionine + quercetagetin => patuletin + S-adenosyl-L-homocysteine + H+ (EC 2.1.1; RXN-13900)
   enzyme: quercetagetin 6O-methyltransferase [Mesembryanthemum crystallinum], encoded by G-27147; activated by Co2+, Zn2+, Mg2+, Ca2+; inhibited by Cu2+; evidence: PMID 12941960, 18342334. Note: The cDNA encoding for a cation (Mg2+) dependent phenylpropanoid and flavonoid O-methyltransferase (PFOMT) was identified by screening a cDNA library generated from irradiated leaves of Mesembryanthemum crystallinum using the caffeoyl-CoA OMT (CCoAOMT) from Stellaria longipes as probe. The gene was recombinant expressed in E. coli, partially purified and catalytic properties of the enzyme determined. Both partially purified native PFOMT and partially purified heterologous PFOMT were functional characterized and confirmed the promiscuous nature of the enzyme(s) with regard to substrate specificity which distinguishes PFOMT from the other members of the more substrate specific class I OMT's. It could be demonstrated that the recombinant PFOMT catalyzed single as well as dual O-methylation(s) with alternating regio-specificity in dependence on the substrates. However, PFOMT catalyzed O-methylation was restricted to the meta-position of aromatic vicinal dihydroxy groups. PFOMT catalyzed the single O-methylation of the flavonoid quercetin to yield isorhamnetin as well as the phenylpropanoids trans-caffeate, 1-O-caffeoyl-β-D-glucose and caffeoyl-CoA to form ferulate, 1-O-feruloyl-β-D-glucose and feruloyl-CoA, respectively. Especially the O-methylation of 1-O-caffeoyl-β-D-glucose is very unique and had not yet been reported. Furthermore, PFOMT catalyzed dual sequential O-methylations of the flavonoids quercetagetin, myricetin and gossypetin generating quercetagetin 3',6-dimethyl ether, syringetin and gossypetin 3',8-dimethyl ether via corresponding monomethylated intermediates which is also a unique feature of the PFOMT compared to other class I OMT's. The PFOMT has been suggested to form a subclade within the class I OMT's based on its broad substrate acceptance and phylogenetic analysis. Using site-directed mutagenesis, in silico docking experiments and crystalized PFOMT the reason behind the broad substrate range catalyzed by the dimeric PFOMT was found to lay in the structure of the N-terminus and a variable loop near the C-terminus. Only small changes in these two regions transformed the broad substrate specificity of the PFOMT into the narrow substrate specificity of a CCoAOMT.
   enzyme: quercetagetin 6-O-methyltransferase [Rudbeckia hirta], gene not recorded (protein flavonol 6-O-methyltransferase); evidence: PMID 19477473. Note: The activity of a O-methyltransferase that specifically methylated the 6-position (A-ring) of quercetagetin yielding patuletin as a major product was identified in crude extracts from Rudbeckia hirta. Whether or not this reaction and the subsequent methylation of patuletin forming eupatolitin is catalyzed by two or one O-methyltransferases remains to be shown. The 6-O-methyltransferase activity in the crude extract was detected when 14C-labeled S-adenosyl-L-methionine was fed to resolve the radiolabeled products. The highest activity of the O-methyltransferase was measured in the latest anthesis stage with activities twice as high in the base as in the apical part of the petals.
3. S-adenosyl-L-methionine + patuletin => eupatolitin + S-adenosyl-L-homocysteine + H+ (EC 2.1.1; RXN-13903)
   enzyme: patuletin 7-O-methyltransferase [Rudbeckia hirta], gene not recorded (protein flavonol 7-O-methyltransferase); evidence: PMID 19477473. Note: The activity of a O-methyltransferase that specifically methylated the 7-position (A-ring) of quercetin to form rhamnetin and quercetagetin yielding eupatolitin as a minor product was detected in crude extracts obtained from petals of Rudbeckia hirta. Whether or not the latter is carried out by two or one O-methyltransferases remains to be shown. The 7-O-methyltransferase activity in the crude extract was detected when 14C-labeled S-adenosyl-L-methionine was fed to resolve the radiolabeled products. The highest activity of the O-methyltransferase was measured in the latest anthesis stage with activities twice as high in the base as in the apical part of the petals.
4. UDP-β-L-rhamnose + eupatolitin => eupatolin + UDP (EC 2.4.1; RXN-13905)
   no enzyme is linked to this step in the database
5. UDP-α-D-glucose + eupatolitin => eupatolitin 3-glucoside + UDP (EC 2.4.1; RXN-13904)
   enzyme: eupatolitin 3-O-glucosyltransferase [Rudbeckia hirta], gene not recorded (protein flavonol 3-O-glucosyltransferase); evidence: PMID 19477473. Note: The activity of a glucosyltransferase which glucosylated the 3-position (A-ring) of flavonols was detected in the crude extract obtained from petals of Rudbeckia hirta. This flavonol 3-O-glucosyltransferase catalyzed the formation of eupatolitin 3-glucoside when eupatolitin was used as a substrate. However, the activity of the flavonol 3-O-glucosyltransferase was noticeably lower than the activity of the flavonol 7-O-glucosyltransferase. The assay was carried out utilizing 14C-labeled UDP-α-D-glucose and the subsequent identification of radiolabeled products employing HPLC and TLC devices with radioactivity detectors. The flavonol 3-O-glucosyltransferase was equally active during the last three of the four stages of anthesis and did not show the pronounced activity differences between basal and apical parts of the petals as observed with the flavonol 7-O-glucosyltransferase.
   follows step 3
6. patuletin + UDP-α-D-glucose => patulitrin + UDP + H+ (EC 2.4.1; RXN-13902)
   enzyme: patuletin 7-O-glucosyltransferase [Rudbeckia hirta], gene not recorded (protein flavonol 7O-glucosyltransferase); evidence: PMID 19477473. Note: The activity of a glucosyltransferase which glucosylated the 7-position (A-ring) of flavonols was detected in the crude extract obtained from petals of Rudbeckia hirta. This flavonol 7-O-glucosyltransferase catalyzed the formation of quercetin 7-O-glucoside from quercetin, quercetagetin 7-O-glucoside from quercetagetin and patulitrin when patuletin was used as a substrate. The assay was carried out utilizing 14C-labeled UDP-α-D-glucose and the subsequent identification of radiolabeled products employing HPLC and TLC devices with radioactivity detectors. The flavonol 7-O-glucosyltransferase was especially active in the late stages of anthesis and was 4 to 5 times higher during that stage in the basal part than in the apical part of the petals confirming the finding that only very small amounts of flavonol 7-O-glucosides could be detected in petal tops.
   follows step 2
7. quercetagetin + UDP-α-D-glucose => quercetagetin 7-O-glucoside + UDP + H+ (EC 2.4.1; RXN-13899)
   enzyme: quercetagetin 7-O-glucosyltransferase [Rudbeckia hirta], gene not recorded (protein flavonol 7O-glucosyltransferase); evidence: PMID 19477473. Note: The activity of a glucosyltransferase which glucosylated the 7-position (A-ring) of flavonols was detected in the crude extract obtained from petals of Rudbeckia hirta. This flavonol 7-O-glucosyltransferase catalyzed the formation of quercetin 7-O-glucoside from quercetin, quercetagetin 7-O-glucoside from quercetagetin and patulitrin when patuletin was used as a substrate. The assay was carried out utilizing 14C-labeled UDP-α-D-glucose and the subsequent identification of radiolabeled products employing HPLC and TLC devices with radioactivity detectors. The flavonol 7-O-glucosyltransferase was especially active in the late stages of anthesis and was 4 to 5 times higher during that stage in the basal part than in the apical part of the petals confirming the finding that only very small amounts of flavonol 7-O-glucosides could be detected in petal tops.
   follows step 1
8. S-adenosyl-L-methionine + quercetagetin 7-O-glucoside => patulitrin + S-adenosyl-L-homocysteine + H+ (EC 2.1.1; RXN-13901)
   no enzyme is linked to this step in the database
9. S-adenosyl-L-methionine + quercetin => rhamnetin + S-adenosyl-L-homocysteine (EC 2.1.1; RXN-13906)
   enzyme: quercetin 7-O-methyltransferase [Solanum habrochaites], encoded by MOMT2; evidence: PMID 21343428. Note: Utilizing a bioinformatics approach by screening a trichome EST library from secreting and storage glands of Solanum habrochaites a flavonol 7/4'-methyltransferase (MOMT2) was identified and biochemically characterized. The cDNA encoding the flavonol 7/4'-methyltransferase was expressed in Escherichia coli, purified to near homogeneity and its catalytic data obtained in assays with a collection of non-methylated and partially methylated flavonols. MOMT2 was able to methylate the 7-position of myricetin to form 7-O-methylmyricetin The utilization of 3-O-methylmyricetin to yield the important intermediate 3,7-dimethylmyricetin could not be tested as the compound was not available. However MOMT2 accepted 3-O-methylquercetin generating 3,7-dimethylquercetin which indicates the catalytic capability to also catalyze the formation of 3,7-dimethylmyricetin. With less efficiency MOMT2 catalyzed the formation of 3',4'-dimethylmyricetin, 7,3',4',5'-tetramethylmyricetin and 7,3',5'-trimethylmyricetin when the corresponding precursors laricitrin, 3',4',5'-trimethylmyricetin and syringetin were used in the assays. In the quercetin series of potential substrates MOMT2 also catalyzed the 7-position of quercetin yielding rhamnetin. With comparable high efficiency the formation of 7,4'-dimethylquercetin from rhamnetin was carried out. With lower catalytic efficiency isorhamnetin was methylated at the 4'-position to yield 3',4'-dimethylquercetin. When kaempferol was used as substrate the 4'-position on the C-ring was methylated forming kaempferide which was then further methylated at the 7-position (A-ring) to form 7,4'-dimethylkaempferol. The overall lower in vitro turnover rates of MOMT2 compared to MOMT1 was discussed as an indication for a possible rate limiting function of OMT2 in the pathway. According to this methylation pattern MOMT2 was classified as 7/4'-methyltransferase. The flavonol 7/4'-methyltransferase was active without Mg2+ or Mn2+. MOMT2 was only found in trichomes of Solanum habrochaites and was 2 to 4 fold higher expressed in secreting glands (type 1/4 glands) than in storage glands (type 6 glands).
   enzyme: quercetin 7-O-methyltransferase [Rudbeckia hirta], gene not recorded (protein flavonol 7-O-methyltransferase); evidence: PMID 19477473. Note: The activity of a O-methyltransferase that specifically methylated the 7-position (A-ring) of quercetin to form rhamnetin and quercetagetin yielding eupatolitin as a minor product was detected in crude extracts obtained from petals of Rudbeckia hirta. Whether or not the latter is carried out by two or one O-methyltransferases remains to be shown. The 7-O-methyltransferase activity in the crude extract was detected when 14C-labeled S-adenosyl-L-methionine was fed to resolve the radiolabeled products. The highest activity of the O-methyltransferase was measured in the latest anthesis stage with activities twice as high in the base as in the apical part of the petals.
10. quercetin + UDP-α-D-glucose => quercetin 7-O-glucoside + UDP + H+ (EC 2.4.1.237; RXN-8264)
   enzyme: quercetin 7-O-glucosyltransferase [Arabidopsis thaliana], encoded by UGT74F1 (AT2G43840); evidence: PMID 12475971, 15352060, 18385129, 18248508. Note: UGT74F1 is a glucosyltransferase that acts on benzoate and salicylate [PMID 17085977, 11641410]. It also appears to act on anthranilate, quercetin, and 4-aminobenzoate. A closely related enzyme in Arabidopsis, UGT74F2 seems to possess many over-lapping activities, but, it appears to be expressed at a higher level, and does have some biochemical differences. For instance, while UGT74F2 can catalyze the formation of SGE and SAG in vitro, UGT74F1 only appears to promote the formation of SAG. There is in vivo evidence for its participation in salicylic acid modification based on the reduction of SAG observed in a ugt74f1 mutant. To date, the subcellular localization and precise biological function of UGT74F1 remain unknown, but, given its ability to act upon several different substrates, it may be involved in multiple biochemical pathways in planta.
   enzyme: quercetin 7-O-glucosyltransferase [Arabidopsis thaliana], encoded by UGT73B4 (AT2G15490), UGT89B1 (AT1G73880), UGT76E2 (AT5G59590), UGT71C1 (AT2G29750), UGT76E1 (AT5G59580), UGT71C4 (AT1G07250), UGT88A1 (AT3G16520), UGT76E12 (AT3G46660), UGT76E11 (AT3G46670), AT2G26480, UGT71C2 (AT2G29740)
   enzyme: quercetin-7-O-glucosyltransferase [Allium cepa], encoded by UGT73G1; evidence: PMID 14568073. Note: A flavonol glucosyltransferase was isolated from the epidermis of yellow onions (Allium cepa) recombinantly expressed in Escherichia coli and biochemically characterized with regard to molecular function and catalytic properties. The quercetin-O-glucosyltransferase (UGT73G1) catalyzed the transglucosylation of a wider spectrum of flavonoids but expressing high regiospecificity towards the positions C-3 (C-ring), C-7 (A-ring) and C-4' (B-ring) forming mono- and diglucosides in the process. Within the scope of compounds tested and using quercetin as substrate the monoglucosides quercetin 4'-O-glucoside, quercetin-3-glucoside and quercetin 7-O-glucoside were formed together with the diglucosides quercetin 3,4'-O-diglucoside and quercetin 3,7-O-diglucoside. Quercetin-3-O-glucoside and quercetin 3,4'-O-diglucoside were the main products indicating the involvement of UGT73G1 in the biosynthesis of the predominant flavonol glucosides which occur in onion. The molecular weight of the protein determined by SDS-PAGE was between 52 and 54 kDa but was not further specified. When the recombinant UGT73G1 was incubated with quercetin-3-glucoside the main product was quercetin 3,4'-O-diglucoside and the minor product quercetin 3,7-O-diglucoside indicating that quercetin-3-glucoside is the major intermediate for the biosynthesis of both diglucosides.
   enzyme: Glyma.12G058302 [Glycine max], encoded by Glyma.12G058302
   enzyme: Glyma.06G206700 [Glycine max], encoded by Glyma.06G206700
   enzyme: flavonol 7-O-beta-glucosyltransferase [Lotus japonicus], encoded by Lj1g0019313, Lj1g0015449, Lj1g0010913, Lj5g0020897, Lj1g0026479, Lj2g0010208, Lj4g0022296, Lj5g0002064, Lj1g0005780
   enzyme: Glyma.11G134300 [Glycine max], encoded by Glyma.11G134300
   enzyme: Glyma.08G125600 [Glycine max], encoded by Glyma.08G125600
   enzyme: Glyma.03G187600 [Glycine max], encoded by Glyma.03G187600
   enzyme: Glyma.U031524 [Glycine max], encoded by Glyma.U031524
   enzyme: Glyma.14G046500 [Glycine max], encoded by Glyma.14G046500
   enzyme: Glyma.10G062600 [Glycine max], encoded by Glyma.10G062600
   enzyme: quercetin 7-O-glucosyltransferase [Glebionis segetum], gene not recorded (protein flavonol 7-O-glucosyltransferase); activated by Mg2+, Ca2+, potassium cyanide; inhibited by Hg2+, N-ethylmaleimide, Fe2+, p-hydroxymercuribenzoate, Cu2+, Co2+; evidence: PMID 9167271. Note: The enzymatic activity of a flavonol 7-O-glucosyltransferase was identified in opening buds of Chrysanthemum segetum. The best substrate for the enzyme was gossypetin but also quercetin was glucosylated with comparable efficiency at the 7-position of the A-ring. Besides those substrates only luteolin and kaempferol were also accepted and all the 7-O-glucosides of the substrates mentioned above are naturally present in petals of Chrysanthemum. The formed gossypetin 7-O-glucoside was the main pigment for the yellow coloration of Chrysanthemum petals and the respective organs the best source for the corresponding flavonol 7-O-glucosyltransferase.
   enzyme: Glyma.19G187000 [Glycine max], encoded by Glyma.19G187000
   enzyme: quercetin 7-O-glucosyltransferase [Rudbeckia hirta], gene not recorded (protein flavonol 7O-glucosyltransferase); evidence: PMID 19477473. Note: The activity of a glucosyltransferase which glucosylated the 7-position (A-ring) of flavonols was detected in the crude extract obtained from petals of Rudbeckia hirta. This flavonol 7-O-glucosyltransferase catalyzed the formation of quercetin 7-O-glucoside from quercetin, quercetagetin 7-O-glucoside from quercetagetin and patulitrin when patuletin was used as a substrate. The assay was carried out utilizing 14C-labeled UDP-α-D-glucose and the subsequent identification of radiolabeled products employing HPLC and TLC devices with radioactivity detectors. The flavonol 7-O-glucosyltransferase was especially active in the late stages of anthesis and was 4 to 5 times higher during that stage in the basal part than in the apical part of the petals confirming the finding that only very small amounts of flavonol 7-O-glucosides could be detected in petal tops.
   enzyme: Glyma.19G187700 [Glycine max], encoded by Glyma.19G187700
   enzyme: Glyma.19G187100 [Glycine max], encoded by Glyma.19G187100
   enzyme: Glyma.01G067100 [Glycine max], encoded by Glyma.01G067100
   enzyme: Glyma.10G062300 [Glycine max], encoded by Glyma.10G062300
   enzyme: quercetin 7-O-glucosyltransferase [Arabidopsis thaliana], encoded by UGT73C5 (AT2G36800); evidence: PMID 15342621. Note: The UDP glycosyltransferase (UGT) encoded by the Arabidopsis UGT73C5 catalyzes the formation of O-glucosides. The activity of enzyme was tested on a variety of cytokinins. Two interesting characteristics emerged from that study: i) in contrast to cytokinin-O-glycosyltransferases from other species [PMID 11331778, 12644686], recombinant Arabidopsis UGT73C5 catalyzes the glucosylation of both trans- and cis-zeatin (albeit with much lesser efficiency that UGT85A1); ii) the N-glucosylation of dihydrozeatin abolished activity of UGT73C5, implying that glucosylation at one site of the cytokinin strongly influences secondary glucosylations; and iii) UGT73C5 catalyzes the O-glucosylation of dihydrozeatin better than other cytokinins and more efficiently than other Arabidopsis O-glucosyltransferases.
   enzyme: Glyma.03G187200 [Glycine max], encoded by Glyma.03G187200
   enzyme: quercetin 7-O-glucosyltransferase [Arabidopsis thaliana], encoded by UGT73B2 (AT4G34135); evidence: PMID 14697269. Note: The cDNA encoding a flavonol 3-O-glucosyltransferase (AtGT-1) was isolated from Arabidopsis thaliana. Its molecular function of attaching glucose to the 3-O-position of the C-ring was confirmed as recombinant protein expressed in E. coli. However, although the enzyme preferred to glucosylate the 3-O-position of flavonols such as kaempferol, quercetin and isorhamnetin, flavonoids missing the 3-hydroxyl group such as the flavanones eriodictyol and naringenin or the flavones luteolin and apigenin were glucosylated with high efficiency at the 7-O-position of the A-ring. In contrary to the reported substrate specificity of this enzyme another author reported the characterization of an enzyme encoded by the same locus (At4g34135) that has been specific for the 7-O-position (A-ring) of flavonols, flavanones and flavones but also had a lower affinity to glucosylate the 3-O-position (C-ring) of kaempferol and quercetin, eventually also forming the flavonol 3,5-diglucosides. The reversed position preference of the two reported enzymes originating from the same locus remains to be validated but may reflect the low substrate specificity of that glucosyltransferase (UGT73B2). Additional information: The Arabidopsis locus At4g34135 consists of two splice variants (At4g34135.1 and At4g34135.2)
   enzyme: quercetin 7-O-glucosyltransferase [Arabidopsis thaliana], encoded by UGT73C6 (AT2G36790); evidence: PMID 12900416. Note: Using a functional genomics approach to identify candidate genes in mutant lines of Arabidopsis lacking the commonly found flavonol-3-O-rhamnoside-7-O-rhamnosides, the cDNA encoding UDP-glucose:flavonol-3-O-glycoside-7-O-glucosyltransferase (UGT73C6) was isolated from Arabidopsis thaliana. Its molecular function of attaching a glucosyl residue to the 7-O-position of the flavonols kaempferol, quercetin and their 3-O-glycoside derivatives was confirmed by expressing and characterizing the recombinant protein in E. coli. UGT73C6 expressed a 10 time higher specific activity towards kaempferol/quercetin 3-O-rhamnoside in comparison to the corresponding aglycones. The glycosylation pattern obtained from UGT78D1 mutants and the preference of the 7-O-glucosyltransferase (UGT73C6) for glycosides indicates that the 7-O-glucosylation is the second step in forming the predominant flavonol diglycosides (flavonol 3-O-rhamnoside-7-O-rhamnoside, flavonol 3-O-rhamnoside-7-O-glucoside) present in Arabidopsis.
   enzyme: Glyma.19G187500 [Glycine max], encoded by Glyma.19G187500
   enzyme: Glyma.10G262700 [Glycine max], encoded by Glyma.10G262700
   enzyme: Glyma.17G166500 [Glycine max], encoded by Glyma.17G166500
   enzyme: Glyma.19G187400 [Glycine max], encoded by Glyma.19G187400
   enzyme: Glyma.03G187400 [Glycine max], encoded by Glyma.03G187400
   enzyme: Glyma.09G128400 [Glycine max], encoded by Glyma.09G128400
   enzyme: quercetin 7-O-glucosyltransferase [Arabidopsis thaliana], encoded by UGT73B1 (AT4G34138). Note: The Arabidopsis thaliana UGT73B1 gene was shown to encode a protein with glucosyltransferase activity. The enzyme was expressed in E. coli as a GST-fusion protein. The purified protein was assayed for its substrate specificity: the enzyme was shown to catalyze the glucosylation of the naturally-occuring 2-cis-abscisate, as well as its 'unnatural' counterpart (-)-ABA.
   enzyme: Glyma.18G274400 [Glycine max], encoded by Glyma.18G274400
   enzyme: Glyma.16G176000 [Glycine max], encoded by Glyma.16G176000
   enzyme: quercetin 7-O-glucosyltransferase [Arabidopsis thaliana], encoded by UGT84B1 (AT2G23260); evidence: PMID 12445128, 11042207. Note: Out of 10 putative UDP-glucosyltransferases from the Arabidopsis genome, only UGT84B1 showed high activity towards IAA in an in-vitro assay using purified recombinant proteins. This protein was also shown to be able to catalyze the glucosylation of the naturally-occuring 2-cis-abscisate, as well as its 'unnatural' counterpart: (-)-ABA. The significance of the dual glucosylation of this enzyme remains uncertain. When constitutively overexpressed in planta the UGT84B1 gene was shown to be able to disturb IAA homeostasis [PMID 11042207, 12445128].
   enzyme: Glyma.11G000500 [Glycine max], encoded by Glyma.11G000500

Genes (52): G-27147, MOMT2, UGT74F1, UGT73B4, UGT73G1, Glyma.12G058302, Glyma.06G206700, Lj1g0019313, Glyma.11G134300, UGT89B1, Lj1g0015449, Glyma.08G125600, UGT76E2, UGT71C1, Glyma.03G187600, Glyma.U031524, Lj1g0010913, Glyma.14G046500, Glyma.10G062600, Glyma.19G187000, UGT76E1, Glyma.19G187700, Glyma.19G187100, UGT71C4, Glyma.01G067100, Glyma.10G062300, UGT73C5, Glyma.03G187200, Lj5g0020897, UGT88A1, Lj1g0026479, UGT76E12, UGT76E11, AT2G26480, UGT73B2, UGT73C6, Lj2g0010208, Glyma.19G187500, Lj4g0022296, Glyma.10G262700, Glyma.17G166500, Glyma.19G187400, Glyma.03G187400, Glyma.09G128400, UGT73B1, Lj5g0002064, Glyma.18G274400, UGT71C2, Glyma.16G176000, Lj1g0005780, UGT84B1, Glyma.11G000500

Identifier: PWY-7157
Pathway class: Glycosylation; Flavonol Biosynthesis
Linked pathways: quercetin -> flavonol biosynthesis
Expected taxonomic range: Gunneridae
References: PMID 15508135, 17654539, 17708435, 20336001, 1843126, 11511673, 5050486, 19477473

Summary:
The first report about the occurrence of A-ring 6-substituted flavonols as characteristic traits for certain members of the daisy family (Asteraceae) reaches back to 1941 when the structure of patuletin extracted from Marigold (Tagetes patula) was published. Since then all compounds depicted in the pathway have been identified in various composites and their chemical structure elucidated [PMID 15508135] [PMID 17654539]. The flavonols of this pathway have a number of physiological properties which are of medicinal and nutraceutical importance. Flavonols extracted from Tagetes exhibited strong antibacterial activities and patulitrin showed strong scavenging properties, inhibited lipoxygenases [PMID 17708435] and was also reported together with patuletin to be a very effective antioxidant and stress inhibitor [PMID 20336001]. Quercetagetin and patuletin influenced strongly the aldose reductase operating in the lens systems of rats indicating their potential for clinical applications [PMID 1843126]. It has also been pointed out that Tagetes and other composite possess nutraceutical and medicinal values that have been long recognized and employed in daily life. Most interesting is the role these flavonols play in the reproductive biology of their native host plants. The so called 'yellow flavonols' which are typical for members of the Asteraceae and Fabaceae families not only contribute the yellow color but also provide a pigmentation pattern which is known as honey guides. The physiological role of the honey guides is to provide a signpost system for directing insects towards the reproductive organs of a flower [PMID 11511673]. The yellow flavonols namely quercetagetin, patulitrin and eupatolitin 3-glucoside are able to absorb UV and are mostly accumulating in the basal part of the petals [PMID 5050486]. For the human eye the petals are uniformly yellow but for the UV sensitive insects like honeybees this special distribution pattern of the yellow flavonols is received as an UV reflecting area (apical part of the petals) and a UV absorbing area (basal part of the petals) hence forming two concentric dichromatic circles, the so-called bull's eye. This bull's eye effect helps the insects in long-distance orientation and guide within the flower after landing. The sequence of the pathway steps has been elucidated through kinetic data and substrate preferences obtained from in vitro experiments with crude enzymes from Tagetes and Rudbeckia species [PMID 19477473]. According to the reported results the preferred route is from 4-coumaryl-CoA via (2S)-naringenin and/or eriodictyol (see flavonoid biosynthesis) towards quercetin (see flavonol biosynthesis). Quercetin is the start compound that is hydroxylated in the 6-position of the A-ring which confers the yellow color to the flavonols and represents the first committed step of the pathway [PMID 19477473]. The formed quercetagetin undergoes various O-methylations (6 and 7-position) and O-glucosylations (3 and 7 position) to finally yield eupatolitin 3-glucoside [PMID 19477473].
